Ortholog: chain length determinant protein (polysaccharide antigen chain regulator)
KEGG ortholog K05789
Symbol: wzzB

[Functional classification]
* KEGG Orthology (KO) > Brite Hierarchies > Protein families: metabolism > Lipopolysaccharide biosynthesis proteins
* Lipopolysaccharide biosynthesis proteins > O-antigen repeat unit

[Genes in model organisms]
* Escherichia coli K-12 MG1655: wzzB
* Pseudomonas aeruginosa PAO1: wzz

[Cross-references]
* COG: COG3765

[References]
* Burrows LL et al. Molecular characterization of the Pseudomonas aeruginosa serotype O5 (PAO1) B-band lipopolysaccharide gene cluster. Mol Microbiol 22:481-95 (1996) PMID:8939432
